MNXR170246: protein-L-histidine (3S)-3-hydroxylase

Reaction: (3S)-3-hydroxy-L-histidyl-[protein] + CO2 + succinate = L-histidyl-[protein] + 2-oxoglutarate + O2
Not balanced or not checked.
Compounds:
- (3S)-3-hydroxy-L-histidyl-[protein] (MNXM1090760; rheaG:13840)
- CO2 (MNXM13; chebi:16526), CO2, charge 0, SMILES O=C=O
- succinate (MNXM25; chebi:30031), C4H4O4, charge -2, SMILES O=C([O-])CCC(=O)[O-]
- L-histidyl-[protein] (MNXM1091306; rheaG:9745)
- 2-oxoglutarate (MNXM1368744; chebi:16810), C5H4O5, charge -2, SMILES O=C([O-])CCC(=O)C(=O)[O-]
- O2 (MNXM735438; chebi:15379), O2, charge 0, SMILES O=O
EC numbers: 1.14.11.79 (protein-L-histidine (3S)-3-hydroxylase)

The same reaction in each source database:
- Rhea 54256: L-histidyl-[protein] + 2-oxoglutarate + O2 = (3S)-3-hydroxy-L-histidyl-[protein] + succinate + CO2
